Caption: Figure 1. JNK-STAT3-Akt signaling axis (red arrows) in carcinogenesis.
Paper: Linking JNK-STAT3-Akt signaling axis to EZH2 phosphorylation. Yon Rojanasakul. Cell Cycle. 2013 Jan 15;12(2):202-202. PMC3575446, F1
Pathway figure: Linking JNK-STAT3-Akt signaling axis to EZH2 phosphorylation
